ZNF345 (Homo sapiens): relations recorded in Comparative Toxicogenomics Database
This database curates links between chemicals and genes. Its gene-to-gene pairs are inferred by rule, often only because both genes are linked to the same chemical, so the cited papers may not show a direct effect.

ZNF345 is affected by 17beta-estradiol [PMID 31614463]; 2-palmitoylglycerol [PMID 37199045]; CGP 52608 [PMID 28238834]; acrolein [PMID 32845096]; benzo[a]pyrene [PMID 27901495]; bisphenol A [PMID 31601247]; cyclosporin A [PMID 25562108]; fonofos [PMID 22847954]; fulvestrant [PMID 31601247]; ozone [PMID 32845096]; parathion [PMID 22847954]; perfluorooctane-1-sulfonic acid [PMID 27153767]; sodium arsenite [PMID 28589171]; sunitinib [PMID 31533062]; terbufos [PMID 22847954]; testosterone [PMID 33359661]; tris(2-butoxyethyl) phosphate [PMID 29024780]; valproic acid [PMID 23179753, 25979313, 28001369, 29154799].
ZNF345 is in a complex with RORA.